Glucuronidation
Mus musculus pathway, WikiPathways WP1241
This pathway was inferred from Homo sapiens pathway WP698(r30281)] with a 51% conversion rate.
Classified as: glucuronidation conjugation pathway

Metabolism of xenobiotic compounds consists of phase I and a phase II biotransformation reactions, being compound modification and conjugation reactions respectively. In phase I biotransformation, the compound is modificated via oxidation, reduction, hydrolysis, or other minor reactions, to reveal a reactive group to which a conjugation molecule can react to. In phase II, a small conjugation molecule reacts with the phase I modified molecule, producing a much more water-soluble molecule that can be excreted more easily.
Glucuronidation is a phase II biotransformation reaction in which glucuronide acts as a conjugation molecule and binds to a substrate via the catalysis of glucuronosyltransferases. First, in a series of reactions the cosubstrate uridine diphosphate glucuronic acid (UDPGA) is formed. The glucuronosyltransferases (UGTs) then catalyze the transfer of glucuronic acid from UDPGA to a substrate resulting in a glucuronidated substrate and leaving uridine 5'-diphosphate. UGTs are a very broad and divers group of enzymes and count as the most significant  group of conjugation enzymes in xenobiotic metabolism, qualitatively because glucuronic acid can be coupled to a large diversity of functional groups and quantitatively because of the large and divers number of substrates that are formed.

Steps of the pathway:
- Substrate leads to substrate-glucuronide (promoted by UGT)
- D-Glucose leads to Glucose 6-phosphate
- Glucose 6-phosphate <-> Glucose 1-phosphate (promoted by Pgm3:PGM5:Pgm1 (Pgm2):Pgm2 (Pgm1) complex)
- Glucose 1-phosphate leads to Uridine diphosphate glucose (promoted by Ugp2)
- Uridine diphosphate glucose leads to Uridine diphosphate glucuronic acid (promoted by Ugdh; PMID 19244115)
- Uridine diphosphate glucuronic acid leads to Uridine 5'-diphosphate
- NAD:Water complex leads to 2H+:NADH complex
- Adenosine triphosphate leads to Adenosine 3',5'-diphosphate (promoted by Hk1)
- Uridine triphosphate leads to Phosphate

Also drawn, without a connecting line: UGT2B17:2xUgt1a5:Ugt1a8:Ugt2a3:UGT1A6:UGT2B15:Ugt2b1:Ugt2b34:Ugt1a10:Ugt2a1:Ugt1a1:Ugt1a9:UGT2B28:Ugt2a2:UGT2B7:UGT2B11:Ugt1a2:UGT1A7 complex

Gene products (18): Ugp2, Pgm3, Pgm5, Pgm2, Hk1, Ugdh, Pgm1, Ugt1a5, Ugt1a8, Ugt2a3, Ugt2b1, Ugt2b34, Ugt1a10, Ugt2a1, Ugt1a1, Ugt1a9, Ugt2a2, Ugt1a2

Small molecules: Adenosine 3',5'-diphosphate (HMDB0000061), 2H+ (CHEBI:15378), Glucose 6-phosphate (HMDB0001401), Substrate, Uridine 5'-diphosphate (HMDB0000295), substrate-glucuronide, NAD (HMDB0000902), Water (HMDB0002111), Adenosine triphosphate (HMDB0000538), NADH (HMDB0001487), Uridine diphosphate glucose (HMDB0000286), Phosphate (HMDB0001429), Glucose 1-phosphate (HMDB0001586), Uridine diphosphate glucuronic acid (HMDB0000935), Uridine triphosphate (HMDB0000285), D-Glucose (HMDB0000122)

Diagram labels: Uridine diphosphate glucuronic acid synthesis (co-substrate)
References:
- Testa B et al. (2008) The biochemistry of drug metabolism--an introduction: part 4. reactions of conjugation and their enzymes. Chem Biodivers. PMID 19035562
- Wei Q et al. (2009) Androgen-stimulated UDP-glucose dehydrogenase expression limits prostate androgen availability without impacting hyaluronan levels. Cancer Res. PMID 19244115